L-arginine biosynthesis in Renibacterium salmoninarum (strain ATCC 33209 / DSM 20767 / JCM 11484 / NBRC 15589 / NCIMB 2235)

Class: Amino-acid biosynthesis

Regulator: Arginine repressor, gene argR (RSal33209_0782), UniProt A9WQ89
  Location: Cytoplasm
  Function: Regulates arginine biosynthesis genes.

Sub-pathway: N(2)-acetyl-L-ornithine from L-glutamate
Step 2 of 4: Acetylglutamate kinase, gene argB (RSal33209_0779), UniProt A9WQ86, EC 2.7.2.8
  N-acetyl-L-glutamate + ATP = N-acetyl-L-glutamyl 5-phosphate + ADP [RHEA:14629]
  Location: Cytoplasm
  Evidence for the pathway: by sequence model
Step 3 of 4: N-acetyl-gamma-glutamyl-phosphate reductase, gene argC (RSal33209_0777), UniProt A9WQ84, EC 1.2.1.38
  N-acetyl-L-glutamate 5-semialdehyde + phosphate + NADP(+) = N-acetyl-L-glutamyl 5-phosphate + NADPH + H(+) [RHEA:21588]
  Location: Cytoplasm
  Evidence for the pathway: by sequence model

Sub-pathway: carbamoyl phosphate from bicarbonate
Step 1 of 1: Carbamoyl phosphate synthase large chain, gene carB (RSal33209_1963), UniProt A9WSA8, EC 6.3.4.16, 6.3.5.5
  hydrogencarbonate + L-glutamine + 2 ATP + H2O = carbamoyl phosphate + L-glutamate + 2 ADP + phosphate + 2 H(+) [RHEA:18633]
  hydrogencarbonate + NH4(+) + 2 ATP = carbamoyl phosphate + 2 ADP + phosphate + 2 H(+) [RHEA:18029]
  Cofactors: Mg(2+), Mn(2+)
  Function: Large subunit of the glutamine-dependent carbamoyl phosphate synthetase (CPSase). CPSase catalyzes the formation of carbamoyl phosphate from the ammonia moiety of glutamine, carbonate, and phosphate donated by ATP, constituting the first step of 2 biosynthetic pathways, one leading to arginine and/or urea and the other to pyrimidine nucleotides. The large subunit (synthetase) binds the substrates ammonia (free or transferred from glutamine from the small subunit), hydrogencarbonate and ATP and carries out an ATP-coupled ligase reaction, activating hydrogencarbonate by forming carboxy phosphate which reacts with ammonia to form carbamoyl phosphate.
  Evidence for the pathway: by sequence model

Sub-pathway: L-arginine from L-ornithine and carbamoyl phosphate
Step 1 of 3: Ornithine carbamoyltransferase, gene argF (RSal33209_0781), UniProt A9WQ88, EC 2.1.3.3
  carbamoyl phosphate + L-ornithine = L-citrulline + phosphate + H(+) [RHEA:19513]
  Location: Cytoplasm
  Function: Reversibly catalyzes the transfer of the carbamoyl group from carbamoyl phosphate (CP) to the N(epsilon) atom of ornithine (ORN) to produce L-citrulline.
  Evidence for the pathway: by sequence model
Step 2 of 3: Argininosuccinate synthase, gene argG (RSal33209_0783), UniProt A9WQ90, EC 6.3.4.5
  L-citrulline + L-aspartate + ATP = 2-(N(omega)-L-arginino)succinate + AMP + diphosphate + H(+) [RHEA:10932]
  Location: Cytoplasm
  Evidence for the pathway: by sequence model
Step 3 of 3: Argininosuccinate lyase, gene argH (RSal33209_0784), UniProt A9WQ91, EC 4.3.2.1
  2-(N(omega)-L-arginino)succinate = fumarate + L-arginine [RHEA:24020]
  Location: Cytoplasm
  Evidence for the pathway: by sequence model
